AMP catabolic process 2 (Mouse)
GO-CAM causal activity model. Organism: Mus musculus.

Steps, upstream to downstream:
1. ADP phosphatase activity, enabled by Entpd1 [mutant phenotype: PMID 17502665]
   ADP(3-) => adenosine 5'-monophosphate(2-) [PMID 17502665]
   occurs in: external side of plasma membrane [PMID 17502665]
   part of: ADP catabolic process [PMID 17502665]
   provides input for step 4 (Nt5e 5'-nucleotidase activity) [mutant phenotype: PMID 17502665]; step 2 (Slc29a1 purine nucleoside transmembrane transporter activity) [mutant phenotype: PMID 17502665, PMID 28746349]
2. purine nucleoside transmembrane transporter activity, enabled by Slc29a1 [mutant phenotype: PMID 28746349]
   occurs in: plasma membrane [PMID 28746349]
   transports or maintains localisation of: adenosine 5'-monophosphate(2-) [PMID 28746349]
   provides input for step 3 (Ampd3 AMP deaminase activity) [mutant phenotype: PMID 28746349]
3. AMP deaminase activity, enabled by Ampd3 [mutant phenotype: PMID 28746349]
   input: adenosine 5'-monophosphate(2-) [PMID 28746349]
   occurs in: cytosol
   part of: AMP catabolic process [PMID 28746349]; ADP catabolic process [PMID 28746349]
4. 5'-nucleotidase activity, enabled by Nt5e [mutant phenotype: PMID 20430891, PMID 28746349]
   adenosine 5'-monophosphate(2-) => adenosine [PMID 28746349]
   occurs in: external side of plasma membrane [PMID 28746349]
   part of: AMP catabolic process [PMID 20430891, PMID 28746349]; ADP catabolic process [PMID 20430891, PMID 28746349]
   provides input for step 7 (Slc29a1 purine nucleoside transmembrane transporter activity) [genetic interaction, mutant phenotype: PMID 28069792, PMID 28746349]; step 6 (Slc29a2 purine nucleoside transmembrane transporter activity) [genetic interaction, mutant phenotype: PMID 28069792, PMID 28746349]; step 5 (G protein-coupled adenosine receptor activity) [mutant phenotype: PMID 28746349]
5. G protein-coupled adenosine receptor activity
   part of: G protein-coupled adenosine receptor signaling pathway
6. purine nucleoside transmembrane transporter activity, enabled by Slc29a2 [genetic interaction: PMID 28069792]
   occurs in: plasma membrane [PMID 28069792]
   transports or maintains localisation of: adenosine [PMID 28069792]
7. purine nucleoside transmembrane transporter activity, enabled by Slc29a1 [genetic interaction, mutant phenotype: PMID 28069792]
   occurs in: plasma membrane [PMID 28069792]
   transports or maintains localisation of: adenosine [PMID 28069792]

Gene products: Ampd3, Entpd1, Nt5e, Slc29a1, Slc29a2